Organism: Ureaplasma urealyticum serovar 10 (strain ATCC 33699 / Western)

Sub-pathway: CO(2) and NH(3) from urea (urease route)
Step 1 of 1: Urease subunit gamma, gene ureA (UUR10_0479), UniProt B5ZBT1, EC 3.5.1.5
  urea + 2 H2O + H(+) = hydrogencarbonate + 2 NH4(+) [RHEA:20557]
  Location: Cytoplasm
  Evidence for the pathway: by sequence model
Step 1 of 1: Urease subunit beta, gene ureB (UUR10_0478), UniProt B5ZBT0, EC 3.5.1.5
  urea + 2 H2O + H(+) = hydrogencarbonate + 2 NH4(+) [RHEA:20557]
  Location: Cytoplasm
  Evidence for the pathway: by sequence model
Step 1 of 1: Urease subunit alpha, gene ureC (UUR10_0477), UniProt B5ZBS9, EC 3.5.1.5
  urea + 2 H2O + H(+) = hydrogencarbonate + 2 NH4(+) [RHEA:20557]
  Cofactors: Ni cation
  Location: Cytoplasm
  Evidence for the pathway: by sequence model

Pathway: urea degradation (nitrogen metabolism) in Ureaplasma urealyticum serovar 10 (strain ATCC 33699 / Western).
